Blocking Smad2 signalling with loganin attenuates SW10 cell cycle arrest induced by TNFA
Blocking Smad2 signalling with loganin attenuates SW10 cell cycle arrest induced by TNF-α. Gao Chao, et al. PLoS One. 2017;12(5):e0176965. PMC5419568, Fig 5

Loganin blocks TNF-α-induced Smad2 signalling activation, activates the p15Ink4b-cyclin D1-CDK4/6 pathway, and promotes EF2-1-dependent survivin expression to attenuate reductions in SW10 cell viability and SW10 cell apoptosis due to TNF-α released by inured tissue.

Automatic matches of the figure's words to Homo sapiens gene names (unchecked): SMAD2, SMAD3, CDK6, CDK4, CDK2, FADD
